Mir212 (MGI:MGI:2676888)
Organism: Mus musculus
Type: Gene Ontology causal activity model

Annotated activities:
- Mir212 acts causally upstream of or within regulation of dendrite development [genetic interaction: PMID 21059906]
- Mir212 acts causally upstream of or within regulation of neuron maturation [genetic interaction: PMID 21059906]